1-nitronaphthalene,NADPH:oxygen oxidoreductase (RH-hydroxylating or -epoxidizing)
KEGG reaction R07021

Equation:
1-Nitronaphthalene + NADPH + Oxygen + H+ <=> 1-Nitronaphthalene-7,8-oxide + NADP+ + H2O

Compounds:
  H2O (C00001, H2O)
  NADPH (C00005, C21H30N7O17P3)
  NADP+ (C00006, C21H29N7O17P3)
  Oxygen (C00007, O2)
  H+ (C00080, H)
  1-Nitronaphthalene (C14040, C10H7NO2)
  1-Nitronaphthalene-7,8-oxide (C14802, C10H7NO3)

Substrate-product pairs:
  NADPH / NADP+ (RC00001)
  1-Nitronaphthalene / 1-Nitronaphthalene-7,8-oxide (RC01445)

Pathways:
  Metabolism of xenobiotics by cytochrome P450 (map00980)

Enzymes:
  unspecific monooxygenase (EC 1.14.14.1)
  (EC 1.14.14.-)

Orthologs:
  cytochrome P450 family 1 subfamily A1 (CYP1A1, K07408): human CYP1A1
  cytochrome P450 family 1 subfamily A2 (CYP1A2, K07409): human CYP1A2
  cytochrome P450 family 2 subfamily E1 (CYP2E1, K07415): human CYP2E1

Comment:
  CYP1A1/2, CYP2E1
